Relations between molecules in a Homo sapiens pathway from PathBank.
Pathway Commons derived these pairs by rule from the database's reactions. Any PMIDs belong to those reactions, and may not test the pair.

ALDH4A1 catalyses a step that precedes the step catalysed by CPS1, GLUD1, PRODH; OAT [PMID 454616, 1737786, 2088925, 3944130, 6819292, 8621661 and 3 more].
ARG1 catalyses a step that precedes the step catalysed by SLC25A15 [PMID 1008818, 2241902, 2515788, 7649538, 10369256, 12807890 and 3 more].
ASL catalyses a step that precedes the step catalysed by ARG1 [PMID 1008818, 2241902, 2263616, 2515788, 3463959, 6784763 and 5 more]; RARS1 [PMID 2263616, 6784763, 9256435, 16055448]; RARS2 [PMID 6784763].
ASS1 catalyses a step that precedes the step catalysed by ASL [PMID 518841, 2263616, 6766737, 6784763, 9256435, 17496144 and 3 more]; EPRS1.
CPS1 catalyses a step that precedes the step catalysed by OTC [PMID 893420, 3782067, 6249820, 6372096, 7248316, 10347186 and 3 more].
Each of EGLN1, EGLN2, EGLN3, P4HA3 catalyses a step that precedes the step catalysed by PYCR2.
GAMT catalyses a step that precedes the step catalysed by CKB [PMID 2001229, 2324105, 2883200, 2914937, 3034271, 4524644 and 7 more].
GATM catalyses a step that precedes the step catalysed by OAT [PMID 3800397, 6819292]; OTC [PMID 893420, 3782067, 3800397]; RARS1, RARS2.
GLUD1 catalyses a step that precedes the step catalysed by ALDH4A1, CPS1; OAT [PMID 429360, 1737786, 6819292, 9514741, 11903050, 12054821].
GOT1 catalyses a step that precedes the step catalysed by EGLN1, EGLN2, EGLN3, P4HA3.
OAT catalyses a step that precedes the step catalysed by ALDH4A1 [PMID 454616, 2088925, 3944130, 6819292, 8621661, 9514741 and 2 more]; GATM; GLUD1 [PMID 429360, 1737786, 6819292, 9514741, 11903050, 12054821]; OTC [PMID 1737786, 6372096, 6819292, 9514741, 11237854, 12538786].
OTC catalyses a step that precedes the step catalysed by SLC25A15 [PMID 6372096, 10369256, 11237854, 12538786, 12807890, 12948741 and 1 more].
PRODH catalyses a step that precedes the step catalysed by ALDH4A1 [PMID 8621661, 9700195, 10192398].
Each of RARS1, RARS2 catalyses a step that precedes the step catalysed by EPRS1.
SLC25A15 catalyses a step that precedes the step catalysed by ASS1 [PMID 518841, 10369256, 12807890, 12948741, 17496144, 18263583 and 2 more]; GATM [PMID 8547310, 14598172]; OAT [PMID 9514741, 14598172]; OTC [PMID 6372096, 10369256, 11237854, 12538786, 12807890, 12948741 and 1 more].
Each of 1-pyrroline-5-carboxylic acid, 1-pyrroline-3-hydroxy-5-carboxylic acid is consumed under control of ALDH4A1, PRODH.
water is consumed under control of ALDH4A1, CPS1, GLUD1.
S-adenosyl-L-methionine is consumed under control of GAMT [PMID 2001229].
ATP is consumed under control of CPS1, RARS1, RARS2.
glycine is consumed under control of GATM [PMID 8547310].
(N(omega)-L-arginino)succinic acid is consumed under control of ASL.
L-ornithine is consumed under control of GATM, OAT, OTC.
NAD(+) is consumed under control of ALDH4A1, GLUD1.
L-glutamic acid is consumed under control of ALDH4A1, GLUD1, OAT.
Each of ammonia, carbon dioxide is consumed under control of CPS1.
D-proline is consumed under control of DAO [PMID 16141519].
4-hydroxy-L-glutamate(2-) is consumed under control of ALDH4A1, GOT1, PRODH.
guanidinoacetic acid is consumed under control of GAMT [PMID 2001229, 8651275]; GATM [PMID 8547310].
Each of L-citrulline, L-aspartic acid is consumed under control of ASS1.
L-arginine is consumed under control of ARG1, GATM, NOS1, RARS1, RARS2.
NADH is consumed under control of ALDH4A1.
creatine is consumed under control of CKB [PMID 2883200, 3034271].
L-proline is consumed under control of EGLN1, EGLN2, EGLN3, EPRS1, P4HA3, PYCR2; PRODH [PMID 10192398].
L-glutamic 5-semialdehyde is consumed under control of ALDH4A1; OAT [PMID 9514741].
carbamoyl phosphate is consumed under control of OTC.
trans-4-hydroxy-L-proline is consumed under control of DAO, PRODH, PYCR2.
L-4-hydroxyglutamic semialdehyde is consumed under control of PRODH.
oxaloacetic acid is consumed under control of GOT1.
2-oxoglutaric acid is consumed under control of EGLN1, EGLN2, EGLN3, OAT, P4HA3.
1-pyrroline-5-carboxylic acid is used to produce L-glutamic 5-semialdehyde, L-glutamic acid, L-proline, NADH.
water is used to produce 2-oxoglutaric acid, ADP, L-glutamic acid, NADH, ammonia, carbamoyl phosphate, phosphoric acid.
S-adenosyl-L-methionine is used to produce S-adenosyl-L-homocysteine [PMID 1528988, 1594447, 1847521, 1965190, 2001229, 2403362 and 29 more]; creatine [PMID 2001229].
ATP is used to produce ADP, adenosine 5'-monophosphate, carbamoyl phosphate, diphosphate(4-), phosphoric acid.
glycine is used to produce L-ornithine; guanidinoacetic acid [PMID 8547310].
(N(omega)-L-arginino)succinic acid is used to produce L-arginine, fumaric acid.
L-ornithine is used to produce L-arginine, L-citrulline, L-glutamic 5-semialdehyde, L-glutamic acid, glycine.
NAD(+) is used to produce 2-oxoglutaric acid, L-glutamic acid, NADH, ammonia.
L-glutamic acid is used to produce 1-pyrroline-5-carboxylic acid, 2-oxoglutaric acid, L-ornithine, NAD(+), NADH, ammonia, water.
Each of ammonia, carbon dioxide is used to produce ADP, carbamoyl phosphate, phosphoric acid.
D-proline is used to produce 1-pyrroline-2-carboxylic acid, ammonia; hydrogen peroxide [PMID 16141519].
4-hydroxy-L-glutamate(2-) is used to produce 4-hydroxy-2-oxoglutaric acid, L-4-hydroxyglutamic semialdehyde, L-aspartic acid.
guanidinoacetic acid is used to produce glycine [PMID 8547310]; L-arginine; S-adenosyl-L-homocysteine, creatine [PMID 2001229].
Each of L-citrulline, L-aspartic acid is used to produce (N(omega)-L-arginino)succinic acid, adenosine 5'-monophosphate.
L-arginine is used to produce L-ornithine, N(5)-[(hydroxyamino)(imino)methyl]-L-ornithine, adenosine 5'-monophosphate, diphosphate(4-), guanidinoacetic acid, urea; nitric oxide [PMID 10376602, 10376603, 10908731, 11029009, 11029403, 11044445 and 13 more].
NADH is used to produce 1-pyrroline-5-carboxylic acid, NAD(+), water.
creatine is used to produce N-phosphocreatine.
L-proline is used to produce 1-pyrroline-5-carboxylic acid, D-proline, succinic acid; adenosine 5'-monophosphate [PMID 911815, 1874447, 1998498, 2176490, 2785919, 3170595 and 23 more]; trans-4-hydroxy-L-proline [PMID 2543975, 3034602, 12714038].
L-glutamic 5-semialdehyde is used to produce 1-pyrroline-5-carboxylic acid, 2-oxoglutaric acid, L-glutamic acid, L-ornithine.
carbamoyl phosphate is used to produce L-citrulline.
trans-4-hydroxy-L-proline is used to produce 1-pyrroline-3-hydroxy-5-carboxylic acid, 4-hydroxy-1-pyrroline-2-carboxylic acid, ammonia, hydrogen peroxide.
1-pyrroline-3-hydroxy-5-carboxylic acid is used to produce 4-hydroxy-L-glutamate(2-), L-4-hydroxyglutamic semialdehyde, trans-4-hydroxy-L-proline.
L-4-hydroxyglutamic semialdehyde is used to produce 1-pyrroline-3-hydroxy-5-carboxylic acid, 4-hydroxy-L-glutamate(2-).
oxaloacetic acid is used to produce 4-hydroxy-2-oxoglutaric acid, L-aspartic acid.
2-oxoglutaric acid is used to produce L-glutamic 5-semialdehyde, L-glutamic acid, succinic acid, trans-4-hydroxy-L-proline.
ALDH4A1 controls production of 1-pyrroline-5-carboxylic acid, 4-hydroxy-L-glutamate(2-), L-glutamic acid, NAD(+), NADH, water; L-4-hydroxyglutamic semialdehyde [PMID 15849464].
ARG1 controls production of L-ornithine; urea [PMID 1008818, 2241902, 2515788, 7649538, 16141327].
ASL controls production of L-arginine, fumaric acid.
ASS1 controls production of (N(omega)-L-arginino)succinic acid, adenosine 5'-monophosphate.
CKB controls production of N-phosphocreatine.
CPS1 controls production of ADP, carbamoyl phosphate, phosphoric acid.
DAO controls production of 1-pyrroline-2-carboxylic acid, 4-hydroxy-1-pyrroline-2-carboxylic acid, ammonia; hydrogen peroxide [PMID 8103425, 9153402, 16141519, 16616139, 17088322].
Each of EGLN1, EGLN2, EGLN3, P4HA3 controls production of succinic acid, trans-4-hydroxy-L-proline.
EPRS1 controls production of adenosine 5'-monophosphate.
GAMT controls production of S-adenosyl-L-homocysteine, creatine [PMID 2001229].
GATM controls production of glycine [PMID 8547310]; L-arginine, L-ornithine; guanidinoacetic acid [PMID 8547310, 9148748, 9218780, 11555793].
GLUD1 controls production of 2-oxoglutaric acid, NADH, ammonia.
GOT1 controls production of 4-hydroxy-2-oxoglutaric acid, L-aspartic acid.
NOS1 controls production of nitric oxide [PMID 7526779, 8782602, 8879752, 9173876, 10206825, 10956627 and 8 more]; N(5)-[(hydroxyamino)(imino)methyl]-L-ornithine.
OAT controls production of 2-oxoglutaric acid, L-glutamic acid, L-ornithine; L-glutamic 5-semialdehyde [PMID 9514741].
OTC controls production of L-citrulline [PMID 6372096, 12538786].
PRODH controls production of 1-pyrroline-3-hydroxy-5-carboxylic acid, 1-pyrroline-5-carboxylic acid, 4-hydroxy-L-glutamate(2-), L-4-hydroxyglutamic semialdehyde, L-proline, trans-4-hydroxy-L-proline.
PYCR2 controls production of 1-pyrroline-3-hydroxy-5-carboxylic acid, 1-pyrroline-5-carboxylic acid.
Each of RARS1, RARS2 controls production of adenosine 5'-monophosphate, diphosphate(4-).
1-pyrroline-5-carboxylic acid reacts with NAD(+), water.
water reacts with ATP, L-glutamic acid, NAD(+), ammonia; carbon dioxide [PMID 7011879, 7574487, 7672338, 10677517, 10938543, 11101628 and 10 more].
S-adenosyl-L-methionine reacts with guanidinoacetic acid [PMID 2001229].
ATP reacts with L-arginine, ammonia, carbon dioxide.
glycine reacts with L-arginine.
L-ornithine reacts with 2-oxoglutaric acid, carbamoyl phosphate, guanidinoacetic acid.
NAD(+) reacts with L-glutamic acid.
L-glutamic acid reacts with L-glutamic 5-semialdehyde, NADH.
ammonia reacts with carbon dioxide.
4-hydroxy-L-glutamate(2-) reacts with oxaloacetic acid.
L-citrulline reacts with L-aspartic acid.
L-proline reacts with 2-oxoglutaric acid.
SLC25A15 controls transport of the chemical L-ornithine; L-citrulline [PMID 14598172].

Genes (24): ALDH4A1, ARG1, ASL, ASS1, CKB, CPS1, DAO, EGLN1, EGLN2, EGLN3, EPRS1, GAMT, GATM, GLUD1, GOT1, NOS1, OAT, OTC, P4HA3, PRODH, PYCR2, RARS1, RARS2, SLC25A15
Small molecules (42): (N(omega)-L-arginino)succinic acid; 1-pyrroline-2-carboxylic acid; 1-pyrroline-3-hydroxy-5-carboxylic acid; 1-pyrroline-5-carboxylic acid; 2-oxoglutaric acid; 4-hydroxy-1-pyrroline-2-carboxylic acid; 4-hydroxy-2-oxoglutaric acid; 4-hydroxy-L-glutamate(2-); ADP; ATP; D-proline; L-4-hydroxyglutamic semialdehyde; L-arginine; L-aspartic acid; L-citrulline; L-glutamic 5-semialdehyde; L-glutamic acid; L-ornithine; L-proline; N(5)-[(hydroxyamino)(imino)methyl]-L-ornithine; N-phosphocreatine; NAD(+); NADH; S-adenosyl-L-homocysteine; S-adenosyl-L-methionine; adenosine 5'-monophosphate; ammonia; carbamoyl phosphate; carbon dioxide; creatine; diphosphate(4-); fumaric acid; glycine; guanidinoacetic acid; hydrogen peroxide; nitric oxide; oxaloacetic acid; phosphoric acid; succinic acid; trans-4-hydroxy-L-proline; urea; water

Pathway: Creatine Deficiency, Guanidinoacetate Methyltransferase Deficiency